Pathway figure: Persistent hyperinsulinemic hypoglycemia of infancy: constitutive activation of the mTOR pathway with associated exocrine-islet transdifferentiation and therapeutic implications.
Paper: Persistent hyperinsulinemic hypoglycemia of infancy: constitutive activation of the mTOR pathway with associated exocrine-islet transdifferentiation and therapeutic implications. Sanda Alexandrescu, et al. Int J Clin Exp Pathol. 2010;3(7):691-705. PMC2933389, F9
Automatic matches of the figure's words to Homo sapiens gene names (unchecked): TSC1, TSC2, RHEB, MTOR, EIF4E

Caption: Considering the peculiar pattern of distribution of phospholipase D1 -whose product, phosphatidic acid is a rapamycin inhibitor - in diffuse PHHI (absent from the plasmalemmal aspect of the acinar cells with admixed endocrine and exocrine components, residual expression in the beta-islets and expression on the plasmalemmal aspect of mature ductal cells), we believe that rapamycin would inhibit the expression of m-TORC1 in the acinar, and possibly to some extent in ductal cells undergoing transdifferentiation, decreasing insulin synthesis in diffuse variant of PHHI.
